N(6)-(D-fructosyl)-L-lysine(in) = N(6)-(D-fructosyl)-L-lysine(out)
Rhea reaction RHEA:28454

Left side:
- N(6)-(D-fructosyl)-L-lysine [fructosyllysine(1+)] (inside): CHEBI:61393; formula C12H25N2O7, charge 1; SMILES [NH3+][C@@H](CCCC[NH2+]CC(=O)[C@@H](O)[C@H](O)[C@H](O)CO)C(=O)[O-]
Right side:
- N(6)-(D-fructosyl)-L-lysine [fructosyllysine(1+)] (outside): CHEBI:61393; formula C12H25N2O7, charge 1; SMILES [NH3+][C@@H](CCCC[NH2+]CC(=O)[C@@H](O)[C@H](O)[C@H](O)CO)C(=O)[O-]
Reaction SMILES (left to right): [NH3+][C@@H](CCCC[NH2+]CC(=O)[C@@H](O)[C@H](O)[C@H](O)CO)C(=O)[O-]>>[NH3+][C@@H](CCCC[NH2+]CC(=O)[C@@H](O)[C@H](O)[C@H](O)CO)C(=O)[O-]
Status: approved, transport across a membrane, chemically balanced.
Cross-references: EcoCyc TRANS-RXN0-417; MetaCyc TRANS-RXN0-417

Enzymes curated in Swiss-Prot (2 proteins, 2 organisms):
- Escherichia coli (strain K12): frlA, Probable fructoselysine/psicoselysine transporter FrlA (P45539; physiological direction right-to-left; curator inference; PMID:12147680, PMID:14641112)
- Escherichia coli O157:H7: frlA, Probable fructoselysine/psicoselysine transporter FrlA (Q8X845; physiological direction right-to-left; by similarity)

Literature: PMID:14641112
